Organism: Homo sapiens

Receptors in cell-cell communication lists:
CD53 (Leukocyte surface antigen CD53): listed by Cellinker (via LIANA), NicheNet v2
CD81 (CD81 antigen): listed by Cellinker (via LIANA), NicheNet v2
CD82 (CD82 antigen): listed by Cellinker (via LIANA), NicheNet v2
CYSLTR1 (Cysteinyl leukotriene receptor 1): listed by OmniPath ligrecextra
CYSLTR2 (Cysteinyl leukotriene receptor 2): listed by OmniPath ligrecextra

Ligand: GGT1
Protein name: Glutathione hydrolase 1 proenzyme